Activation of HOX genes during differentiation

Organism: Homo sapiens
Source: Reactome R-HSA-5619507; GO: embryo development (GO:0009790)

Part of: Developmental Biology
Child pathways:
- Activation of anterior HOX genes in hindbrain development during early embryogenesis

Hox genes encode proteins that contain the DNA-binding homeobox motif and control early patterning of segments in the embryo as well as later events in development (reviewed in Rezsohazy et al. 2015). Mammals have 39 Hox genes arrayed in 4 linear clusters, with each cluster containing 9 to 11 genes. Based on homologies, the genes have been assigned to 13 paralogous groups. The nomenclature of Hox genes uses a letter to indicate the cluster and a number to indicate the paralog group. For example, HOXA4 is the gene in cluster A that is most similar with genes of paralog group 4 from other clusters.
One of the most striking aspects of mammalian Hox gene function is the mechanism of their activation during embryogenesis: the order of genes in a cluster correlates with the timing and location of their activation such that genes at the 3' end of a cluster are activated first and genes at the 5' end of a cluster are activated last. (5' and 3' refer to the transcriptional orientation of the genes in the cluster.) Because development of segments of the embryo proceeds from anterior to posterior this means that the anterior boundaries of expression of 3' genes are more anterior (rostral) and the anterior boundaries of expression of 5' genes are more posterior (caudal).
Expression of HOX genes initiates in the posterior primitive streak at the beginning of gastrulation at approximately E7.5 in mouse. As gastrulation proceeds, further 5' genes are sequentially activated and they too undergo the same chromatin changes and migration. After formation of the axis of the embryo, similar waves of activation of HOXA and HOXD clusters occur in developing limbs beginning at about E9. Retinoids, especially all trans retinoic acid (atRA), participate in initiating the process via retinoid receptors. Other factors such as FGFs and Wnt, also regulate Hox expression. After activation, Hox genes participate in maintaining their own expression (autoregulation), activating later, 5' Hox genes, and repressing prior, 3' Hox genes (crossregulation). Differentiation of embryonal carcinoma cells and embryonic stem cells in response to retinoic acid is used to model the process in vitro (reviewed in Gudas et al. 2013).
Activation of Hox genes is accompanied by a change from bivalent chromatin to euchromatin (reviewed in Soshnikova and Duboule 2009). Bivalent chromatin has extensive methylation of lysine-9 on histone H3 (H3K9me3), a repressive mark, with interspersed punctate regions of methylation of lysine-4 on histone H3 (H3K4me2, H3K4me3), an activating mark. Euchromatization initiates at the 3' ends of clusters and proceeds towards the 5' ends, with the euchromatin migrating to an active region of the nucleus (reviewed in Montavon and Duboule 2013). This change in chromatin reflects a loss of H3K27me3 and a gain of H3K4me2,3. Polycomb repressive complexes bind H3K27me3 and are responsible for maintenance of repression, KDM6A and KDM6B histone demethylases remove H3K27me3, and members of the trithorax family of histone methylases (KMT2A, KMT2C, KMT2D) methylate H3K4.
References, PMID: 25804734, 19923920, 20435029, 23973942, 23650639, 24529385

Participating genes (sub-pathways included) (91): AJUBA, ASH2L, CNOT6, CNOT9, CREBBP, CTCF, DPY30, EED, EGR2, EP300, EZH2, H2AB1, H2AC14, H2AC18, H2AC20, H2AC4, H2AC6, H2AC7, H2AJ, H2AX, H2AZ2, H2BC1, H2BC11, H2BC12, H2BC12L, H2BC13, H2BC14, H2BC15, H2BC17, H2BC21, H2BC26, H2BC3, H2BC4, H2BC5, H2BC9, H3-3A, H3C1, H3C15, H4C1, HDAC3, HOXA1, HOXA2, HOXA3, HOXA4, HOXB1, HOXB2, HOXB3, HOXB4, HOXC4, HOXD1, HOXD3, HOXD4, JUN, KDM6A, KMT2C, KMT2D, MAFB, MEIS1, NCOA3, NCOA6, NCOR1, PAGR1, PAX6, PAXIP1, PBX1, PCGF2, PIAS2, PKNOX1, POLR2A, POLR2B, POLR2C, POLR2D, POLR2E, POLR2F, POLR2G, POLR2H, POLR2I, POLR2J, POLR2K, POLR2L, RARA, RARB, RARG, RBBP4, RBBP5, RBBP7, RXRA, SUZ12, WDR5, YY1, ZNF335